Organism: Gallus gallus
Assembly: Homotrimer

Components:
1. COL2A1 (Collagen alpha-1(II) chain (Fragment), UniProt P02460), 3 copies

Evidence: biological system reconstruction evidence based on inference from background scientific knowledge used in manual assertion (ECO:0005547)
References: PMID 26059120, PMID 18072397

Complex: Collagen type II trimer
Complex Portal accession: CPX-960
Also called: Type II collagen

The major component of cartilage.

Properties: Triple-helices forming a coiled coil structure. Each polypeptide forms a left-handed helix in which every third residue, glycine, comes into the center of the superhelix. The hydroxylysyl residues are highly 0-glycosylated. Propeptides (telopeptides) at both ends of the molecular precursor undergo highly complex fibrillogenesis.

Gene Ontology: extracellular matrix structural constituent (GO:0005201); collagen type II trimer (GO:0005585); extracellular matrix structural constituent conferring tensile strength (GO:0030020); collagen fibril organization (GO:0030199); extracellular matrix (GO:0031012)